Pathway figure: Antiandrogenic Effects of a Polyphenol in Carex kobomugi through Inhibition of Androgen Synthetic Pathway and Downregulation of Androgen Receptor in Prostate Cancer Cell Lines
Paper: Antiandrogenic Effects of a Polyphenol in Carex kobomugi through Inhibition of Androgen Synthetic Pathway and Downregulation of Androgen Receptor in Prostate Cancer Cell Lines. Yudai Kudo, et al. Int J Mol Sci. 2022 Nov;23(22):14356. PMC9696374, F1

Caption: Representative reactions catalyzed by AKR1C3 and DHRS11. The two enzymes catalyze the synthesis of the potent androgens (DHT, 11KDHT, T and 11KT) via their 17βHSD activity.
